A lipid-related gene of Danio rerio (LIPID MAPS Proteome Database).

GO function: ion channel activity (IDA); phosphatidylinositol-3,4,5-trisphosphate 3-phosphatase activity (IDA); protein tyrosine phosphatase activity (IEA); protein tyrosine/serine/threonine phosphatase activity (IEA)
GO process: ion transmembrane transport (IDA); phosphatidylinositol dephosphorylation (IDA)
GO component: integral component of membrane (IEA)
Domains: C2 domain; Dual specificity phosphatase, catalytic domain; Ion transport domain; Protein-tyrosine phosphatase, active site; Protein-tyrosine phosphatase-like; Tensin phosphatase, C2 domain; Tensin phosphatase, lipid phosphatase domain

Name of this entry: tpte, transmembrane phosphatase with tensin homology (Danio rerio).